iCstr1116FB23 (BioModels MODEL2304270004): Biosynthesis of siderophore group nonribosomal peptides
Organism: Corynebacterium striatum
1 reaction and 1 gene.

reaction | equation | compartment | EC | gene rule | PMID
ICHORS: Isochorismate synthase | Chorismate ⇌ Isochorismate | default | 5.4.4.2 | I6I73_02000 | -